Regulon: Glycine regulon
Organism: Actinobacillus pleuropneumoniae serovar 7 str. AP76
Source: RegPrecise 3
Regulator type: RNA regulatory element
Size: 1 genes in 1 operons
Method: comparative genomics reconstruction; positions are relative to the first gene's start codon
Biological process: Glycine metabolism
Effector: Glycine
Regulator family: RF00504
Regulog: Glycine - Pasteurellales

Regulated operons:
Operon glyP
  Element: GATGAAGGTAGCTGG... at -298 (score 37.9); ACCCTTGGAGAGATC... at -209 (score 53.8)
  glyP (APP7_1185): Sodium/glycine symporter GlyP
